5-methoxycarbonylmethyl-2-thiouridine-tRNA biosynthesis in Cryptococcus deneoformans (strain B-3501A) (Cryptococcus neoformans var. neoformans serotype D)

Class: tRNA modification

Member: Cytoplasmic tRNA 2-thiolation protein 1, gene NCS6 (CNBE4140), UniProt P0CS71, EC 2.7.7.-
  Location: Cytoplasm
  Function: Plays a central role in 2-thiolation of mcm(5)S(2)U at tRNA wobble positions of tRNA(Lys), tRNA(Glu) and tRNA(Gln). Directly binds tRNAs and probably acts by catalyzing adenylation of tRNAs, an intermediate required for 2-thiolation. It is unclear whether it acts as a sulfurtransferase that transfers sulfur from thiocarboxylated URM1 onto the uridine of tRNAs at wobble position. Prior mcm(5) tRNA modification by the elongator complex is required for 2-thiolation. May also be involved in protein urmylation.
  Evidence for the pathway: by sequence model
